The Uncharacterized 6 TMS Protein (U6TP) Family (TC 9.B.427)

Transporter Classification Database family. Class 9: Incompletely Characterized Transport Systems; subclass 9.B: Putative transport proteins.

The Uncharacterized 6 TMS Protein (U6TP) Family

The members of this family are uncharacterized but are of ~250 aas and exhibit 6 TMSs. These proteins (and their close homologs) are only found in Candidatus Wolfebacteria bacterium as of 8/7/2021.